EC 3.6.1.B13: P1,P6-bis(5'-adenosyl)hexaphosphate (adenosine tetraphosphate-forming) (BRENDA)
Reaction: P1,P5-bis(5'-adenosyl)pentaphosphate + H2O = adenosine 5'-tetraphosphate + AMP
Class: Hydrolases > Acting on acid anhydrides > In phosphorus-containing anhydrides
Synonyms: At3g26690, AtNUDT13